A biochemical reaction

Equation
(E)-2-Methylgeranyl diphosphate + H2O <=> 2-Methylisoborneol + Diphosphate

Compounds
* H2O (C00001, H2O)
* Diphosphate (C00013, H4P2O7)
* (E)-2-Methylgeranyl diphosphate (C20235, C11H22O7P2)
* 2-Methylisoborneol (C20243, C11H20O)

Substrate-product pairs
* (E)-2-Methylgeranyl diphosphate / 2-Methylisoborneol (RC02765)

Name of this reaction: (E)-2-methylgeranyl-diphosphate diphosphate-lyase (cyclizing, 2-methylisoborneol-forming)
KEGG reaction R09973

Enzymes
* 2-methylisoborneol synthase (EC 4.2.3.118)

Cross-references
* RHEA: 32574
